Regulon: HST3 regulon
Species: Saccharomyces cerevisiae S288c
Database: YEASTRACT+
Systematic name: YOR025W
Product: NAD-dependent histone deacetylase HST3
Targets: 152 genes: 0 with DNA binding evidence, 152 with expression evidence, 0 with both
Sign: positive means that the factor raises the gene's expression

Microarray analysis - WT vs TF Deletion (indirect evidence; Reimand 2010, PMID 20385592). Strain BY4741; S288C; R1158. Condition: Standard YPD conditions Dataset ewxtracted from The Longhorn Array Database (LAD). Transcription factor gene deletion. Genes positively regulated (95):
ADH5, PGI1, YBR220C, SSH1, HMLALPHA1, LEU2, YCR013C, MATALPHA1, YCR041W, RDS1, PEX10, SAM2, HOM3, YER152C, OXA1, SAD1, RET2, YGL182C, ARC1, MF(ALPHA)2, SCW11, CYS4, TYS1, SCW4, ZUO1,
MUP3, OCA5, MRP4, STP2, EPT1, DSE2, YIR016W, LYS1, GSM1, SAG1, YJR146W, BAT2, SAC1, STE3, YKL177W, PIR1, TEF4, YKR012C, PRY2, UTH1, PTR2, AFB1, YLR041W, ALT1, CTS1,
EXG1, YLR302C, MET17, TAL1, CCW14, RIM9, AIP1, GAS3, ERR3, EGT2, KRE1, MCK1, YNL285W, YNL190W, SUN4, MSG5, BCL1, SIS1, AGA1, HOL1, MCH4, ITR2, HST3, MSA1, CAT5,
SRL1, YOR248W, DSE3, MCH5, SLY41, MEK1, FEX1, ERR2, FEX2, KEL3, MF(ALPHA)1, YPL182C, UME1, HOS3, RGL1, CAM1, SEF1, HEK2, TIP1, IMP21

Microarray analysis - WT vs TF Deletion (indirect evidence; Reimand 2010, PMID 20385592). Strain BY4741; S288C; R1158. Condition: Standard YPD conditions Dataset ewxtracted from The Longhorn Array Database (LAD). Transcription factor gene deletion. Genes negatively regulated (57):
YCR001W, MRPL32, YCR064C, RPL41A, NVJ3, MOR1, TSA2, MFA1, CHD1, STE2, VEL1, MTC3, AGA2, LEU1, TRX2, YHR145C, BAT1, BAR1, RNR2, THI11, URA1, RSM22, OAC1, ECM4, PDR8,
YLR334C, GAS2, YLR349W, URA4, SMA2, HUG1, YMR046W-A, THI12, YNL195C, YNL146W, OCA2, PUL3, IMA2, NOP8, RIB4, GAS4, MDH2, YOR225W, ISU2, GDH1, REV3, YPR015C, YPR127W, GDH3, POP5,
YAR053W, YBL107W-A, SRO77, BNA4, YBL062W, REG2, YBR053C
